# small nucleolar RNA SNORA25
KEGG ortholog K26332
Symbol: SNORA25, ACA25

Functional classification:
- KEGG Orthology (KO) > Brite Hierarchies > Protein families: genetic information processing > Ribosome biogenesis
- KEGG Orthology (KO) > Brite Hierarchies > RNA family > Non-coding RNAs
- Ribosome biogenesis > Related small nucleolar RNAs > Box H/ACA snoRNAs > SnoRNAs act as guides for pseudouridynation
- Non-coding RNAs > Small non-coding RNA > Small nucleolar RNA

Genes in model organisms:
- Homo sapiens (human): SNORA25B, 124900343, 124900559, 124900560, SNORA25
- Mus musculus (house mouse): Gm22579, Gm22743
- Rattus norvegicus (rat): Snora25b

References:
- Kiss AM et al. Human box H/ACA pseudouridylation guide RNA machinery. Mol Cell Biol 24:5797-807 (2004) doi:10.1128/MCB.24.13.5797-5807.2004
